JTE 013
organism not stated, Comparative Toxicogenomics Database, MeSH C471998

Interactions in context:
- JTE 013 binds to and results in decreased activity of S1PR2 protein (PMID 22406263)
